N(7)-methyl-GTP + L-histidyl-[protein] = N(tele)-(N(7)-methylguanosine 5'-phospho)-L-histidyl-[protein] + diphosphate
Rhea reaction RHEA:54792

Left side:
- N(7)-methyl-GTP [7-methyl-GTP(3−)]: CHEBI:87133; formula C11H15N5O14P3, charge -3; SMILES C[n+]1cn([C@@H]2O[C@H](COP(=O)([O-])OP(=O)([O-])OP(=O)([O-])[O-])[C@@H](O)[C@H]2O)c2nc(N)[nH]c(=O)c21
- L-histidyl-[protein]: GENERIC:9745; reactive part L-histidine residue (CHEBI:29979)
Right side:
- N(tele)-(N(7)-methylguanosine 5'-phospho)-L-histidyl-[protein]: GENERIC:13995; reactive part N(tele)-(N(7)-methylguanosine 5'-phospho)-L-histidine residue (CHEBI:138334)
- diphosphate [diphosphate(3−)]: CHEBI:33019; formula HO7P2, charge -3; SMILES O=P([O-])([O-])OP(=O)([O-])O
Reaction SMILES (left to right): C[N+]1=CN([C@@H]2O[C@H](COP(=O)([O-])OP(=O)([O-])OP(=O)([O-])[O-])[C@@H](O)[C@H]2O)C2=C1C(=O)NC(N)=N2.*N[C@@H](CC1=CNC=N1)C(*)=O>>*N[C@@H](CC1=CN(P(=O)([O-])OC[C@H]2O[C@@H](N3/C=[N+](/C)C4=C3N=C(N)NC4=O)[C@H](O)[C@@H]2O)C=N1)C(*)=O.O=P([O-])([O-])OP(=O)([O-])O
Status: approved, chemically balanced.

Enzymes curated in Swiss-Prot (33 proteins, 33 organisms):
- Semliki forest virus (SFV): Polyprotein P1234 (P08411; physiological direction left-to-right; experimental; PMID:7831320)
- Sindbis virus (SINV): Polyprotein P1234 (P03317; physiological direction left-to-right; experimental; PMID:7831320)
- Venezuelan equine encephalitis virus (strain P676) (VEEV): Polyprotein P1234 (P36328; physiological direction left-to-right; experimental; PMID:26041283)
- Venezuelan equine encephalitis virus (strain Trinidad donkey) (VEEV): Polyprotein P1234 (P27282; physiological direction left-to-right; experimental; PMID:26041283)
- Alphavirus salmon subtype 1 (SAV1) (Salmon pancreas disease virus subtype 1): Polyprotein P1234 (Q8JJX1; physiological direction left-to-right; by similarity)
- Alphavirus salmon subtype 2 (SAV2) (Sleeping disease virus): Polyprotein P1234 (Q8QL53; physiological direction left-to-right; by similarity)
- Aura virus (AURAV): Polyprotein P1234 (Q86924; physiological direction left-to-right; by similarity)
- Barmah forest virus (BFV): Polyprotein P1234 (P87515; physiological direction left-to-right; by similarity)
- Bebaru virus (BEBV): Polyprotein P1234 (H6STZ4; physiological direction left-to-right; by similarity)
- Buggy Creek virus (BUGCV): Polyprotein P1234 (H6STZ6; physiological direction left-to-right; by similarity)
- Chikungunya virus (strain 37997) (CHIKV): Polyprotein P1234 (Q5XXP4; physiological direction left-to-right; by similarity)
- Chikungunya virus (strain S27-African prototype) (CHIKV): Polyprotein P1234 (Q8JUX6; physiological direction left-to-right; by similarity)
- Eastern equine encephalitis virus (EEEV) (Eastern equine encephalomyelitis virus): Polyprotein P1234 (Q66580; physiological direction left-to-right; by similarity)
- Eastern equine encephalitis virus (strain Florida 91-469) (EEEV) (Eastern equine encephalomyelitis virus): Polyprotein P1234 (Q4QXJ8; physiological direction left-to-right; by similarity)
- Eastern equine encephalitis virus (strain PE-0.0155) (EEEV) (Eastern equine encephalomyelitis virus): Polyprotein P1234 (Q306W6; physiological direction left-to-right; by similarity)
- Eastern equine encephalitis virus (strain PE-3.0815) (EEEV) (Eastern equine encephalomyelitis virus): Polyprotein P1234 (Q306W8; physiological direction left-to-right; by similarity)
- Eilat virus (EILV): Polyprotein P1234 (J9U6E6; physiological direction left-to-right; by similarity)
- Getah virus (GETV): Polyprotein P1234 (Q5Y389; physiological direction left-to-right; by similarity)
- Mayaro virus (strain Brazil) (MAYV): Polyprotein P1234 (Q8QZ73; physiological direction left-to-right; by similarity)
- Ndumu virus (NDUV): Polyprotein P1234 (H6SU00; physiological direction left-to-right; by similarity)
- O'nyong-nyong virus (strain Gulu) (ONNV): Polyprotein P1234 (P13886; physiological direction left-to-right; by similarity)
- O'nyong-nyong virus (strain Igbo Ora) (ONNV) (Igbo Ora virus): Polyprotein P1234 (O90370; physiological direction left-to-right; by similarity)
- O'nyong-nyong virus (strain SG650) (ONNV): Polyprotein P1234 (O90368; physiological direction left-to-right; by similarity)
- Ross river virus (strain NB5092) (RRV): Polyprotein P1234 (P13887; physiological direction left-to-right; by similarity)
- Ross river virus (strain T48) (RRV): Polyprotein nsP1234 (P13888; physiological direction left-to-right; by similarity)
- Sagiyama virus (SAGV): Polyprotein P1234 (Q9JGL0; physiological direction left-to-right; by similarity)
- Sindbis virus subtype Ockelbo (strain Edsbyn 82-5) (OCKV) (Ockelbo virus): Polyprotein P1234 (P27283; physiological direction left-to-right; by similarity)
- Southern elephant seal virus (SESV): Polyprotein P1234 (H6SU02; physiological direction left-to-right; by similarity)
- Venezuelan equine encephalitis virus (VEEV): Polyprotein P1234 (Q8V294; physiological direction left-to-right; by similarity)
- Venezuelan equine encephalitis virus (strain 3880) (VEEV): Polyprotein P1234 (P36327; physiological direction left-to-right; by similarity)
- Venezuelan equine encephalitis virus (strain Mena II) (VEEV): Polyprotein P1234 (Q9WJC7; physiological direction left-to-right; by similarity)
- Western equine encephalitis virus (WEEV): Polyprotein P1234 (P13896; physiological direction left-to-right; by similarity)
- Whataroa virus (WHATV): Polyprotein P1234 (H6SU08; physiological direction left-to-right; by similarity)

Literature: PMID:26041283, PMID:7831320, PMID:8985362, PMID:22138959
